Complex: Ric1-Rgp1 guanyl-nucleotide exchange factor complex
Organism: Saccharomyces cerevisiae S288C
Complex Portal accession: CPX-3078

Guanine nucleotide exchange factor (GEF) that activates YPT6 (Q99260), by exchanging bound GDP for free GTP. YPT6 is a Rab GTPase which mediates the fusion of vesicles from endosomes at the Golgi apparatus and, once activated, recruits the GARP tethering complex (CPX-1718).

Gene Ontology: RIC1-RGP1 guanyl-nucleotide exchange factor complex (GO:0034066); guanyl-nucleotide exchange factor activity (GO:0005085); Golgi apparatus (GO:0005794); retrograde transport, endosome to Golgi (GO:0042147)

Components:
- RGP1 (Guanine nucleotide exchange factor subunit RGP1, UniProt P16664)
- RIC1 (Guanine nucleotide exchange factor subunit RIC1, UniProt P40395)

Evidence: physical interaction evidence used in manual assertion (ECO:0000353); intact:EBI-2256636
References: PMID 10990452